pyrimidine ribonucleosides salvage III

Source: MetaCyc pathway diagram

Processes:
1. H2O + cytidine => D-ribofuranose + cytosine
   catalysed by: RihB; RihC; RihA; YDR400W [nuclear lumen]
2. cytosine + H2O + H+ => uracil + ammonium
   catalysed by: cytosine deaminase; CodA (needs or is activated by Fe2+) (inhibited by Cu2+, hydrogen peroxide, phosphonocytosine, o-phenanthroline, Zn2+); CodA

Identifier: PWY-7195
